Reaction class: C1b-C1c:*-C5a:C1b+C5a-C1b+C5a
KEGG reaction class RC01428 (atom-type changes at the reaction centre, the different atoms and the matched atoms)

[Substrate-product pairs]
* Succinyl-CoA / (S)-2-Benzoylsuccinyl-CoA
* Succinyl-CoA / Naphthyl-2-oxomethyl-succinyl-CoA

[Reactions]
* (S)-2-Benzoylsuccinyl-CoA + CoA <=> Benzoyl-CoA + Succinyl-CoA (R05587)
* Naphthyl-2-oxomethyl-succinyl-CoA + CoA <=> 2-Naphthoyl-CoA + Succinyl-CoA (R06908)

[Pathways]
* Toluene degradation (rn00623)
* Naphthalene degradation (rn00626)
* Degradation of aromatic compounds (rn01220)

[Orthologs]
* benzoylsuccinyl-CoA thiolase BbsA subunit [EC:2.3.1.310] (K07549)
* benzoylsuccinyl-CoA thiolase BbsB subunit [EC:2.3.1.310] (K07550)
* naphthyl-2-oxomethyl-succinyl-CoA thiolase subunit [EC:2.3.1.-] (K15574)
* naphthyl-2-oxomethyl-succinyl-CoA thiolase subunit [EC:2.3.1.-] (K15575)
